MNXR189088: (S)-2-hydroxyglutarate:acceptor 2-oxidoreductase

Reaction: Reduced acceptor (MNXM1102419) + 2-oxoglutarate (MNXM1368744) = (S)-2-hydroxyglutarate (MNXM733231) + Acceptor (MNXM8975)
Not balanced or not checked.
EC numbers: 1.1.99.2 (L-2-hydroxyglutarate dehydrogenase)

The same reaction in each source database:
- KEGG R00298 ((S)-2-hydroxyglutarate:acceptor 2-oxidoreductase): (S)-2-Hydroxyglutarate + Acceptor <=> 2-Oxoglutarate + Reduced acceptor
